Quaternary Ammonium Compounds
Oryctolagus cuniculus, Comparative Toxicogenomics Database, MeSH D000644

Interactions in context:
- UGT1A4 protein results in increased glucuronidation of Quaternary Ammonium Compounds (PMID 9264550)
- UGT1A7 protein results in increased glucuronidation of Quaternary Ammonium Compounds (PMID 9264550)
